Operon: uspG
Organism: Escherichia coli K-12 MG1655
Source: RegulonDB 14.5
Location: 641439-641867, reverse strand
Promoter sequences: the transcription start is the capital letter

Genes in order:
1. uspG (b0607): universal stress protein G

Transcription units:
- uspG, from promoter uspGp, start -36 from uspG, sequence aaacagttcgtaaggaaaaagaaccagacaaatatcagggataaatattataatcatggcGaatgatttgttcatgattaa. Weak evidence, PMID 32385082.
